Organism: Homo sapiens
Source: HGNC, mainclass

Members (10):
CD274, CD276, CD80, CD86, HHLA2, ICOSLG, NCR3LG1, PDCD1LG2, VSIR, VTCN1

Category: B7 family